Proheparin-binding EGF-like growth factor (HBEGF, UniProt Q99075)

Organism: Homo sapiens

Regulation:
MMP2-MMP14 activates (+) Proheparin-binding EGF-like growth factor
Proheparin-binding EGF-like growth factor activates (+) Epidermal growth factor receptor

Function:
May be involved in macrophage-mediated cellular proliferation. It is mitogenic for fibroblasts and smooth muscle but not endothelial cells. It is able to bind EGF receptors with higher affinity than EGF itself and is a far more potent mitogen for smooth muscle cells than EGF. Also acts as a diphtheria toxin receptor